2-arachidonoylglycerol biosynthesis (MetaCyc pathway; reactions matched in BKMS-react)

- phospholipid sn-1 acylhydrolase (EC 3.1.1.118) [Homo sapiens DDHD1; Mus musculus Ddhd1]: 1-acyl-2-arachidonoyl-sn-glycero-3-phospho-D-myo-inositol 4,5-bisphosphate + H2O = 2-arachidonoyl-sn-glycero-3-phospho-D-myo-inositol 4,5-bisphosphate + fatty acid + H+
   note: natural substrates, generic
   ids: MetaCyc RXN-20521
- phosphoinositide phospholipase C (EC 3.1.4.11) [Homo sapiens PLCB1, PLCB2, PLCB3, PLCB4, PLCD1, PLCD3, PLCD4, PLCE1, PLCG1, PLCG2, PLCH1, PLCH2; Mus musculus Plcb1, Plcb2, Plcb3, Plcd1, Plcd3, Plcd4, Plce1, Plcg1, Plcg2, Plch1, Plch2, Plcz1; Saccharomyces cerevisiae S288C PLC1; Arabidopsis thaliana PLC1, PLC2, PLC3, PLC4, PLC5, PLC6, PLC7, PLC8, PLC9]: 1-acyl-2-arachidonoyl-sn-glycero-3-phospho-D-myo-inositol 4,5-bisphosphate + H2O = 1-acyl-2-arachidonoyl-sn-glycerol + D-myo-inositol (1,4,5)-trisphosphate + H+
   note: natural substrates, generic
   ids: MetaCyc RXN-20523
-  (EC 3.1.3): 2-arachidonoyl-sn-glycerol 3-phosphate + H2O = 2-arachidonoylglycerol + phosphate
   note: A rapid enzymatic conversion of |FRAME: CPD-22226| to |FRAME: CPD-12600| was observed in brain homogenates |CITS: [12051682]|.; natural substrates
   ids: MetaCyc RXN-20529
- phospholipase C (EC 3.1.4.3) [Homo sapiens SMPD1, PHOSPHO1, SGMS1, SGMS2; Mus musculus Smpd1, Phospho1, Sgms1, Sgms2; Arabidopsis thaliana NPC4, NPC5]: 1-acyl-2-arachidonoyl-phosphatidylcholine + H2O = 1-acyl-2-arachidonoyl-sn-glycerol + phosphocholine + H+
   note: natural substrates, generic
   ids: MetaCyc RXN-20534
- phosphatidate phosphatase (EC 3.1.3.4) [Homo sapiens LPIN1, LPIN2, LPIN3, PLPP1, PLPP2, PLPP3, PLPP4, PLPP5; Mus musculus Lpin1, Lpin2, Lpin3, Plpp1, Plpp2, Plpp3, Plpp4, Plpp5; Saccharomyces cerevisiae S288C APP1, DPP1, LPP1, PAH1; Escherichia coli K-12 pgpB; Arabidopsis thaliana PAH1, PAH2]: 1-acyl-2-arachidonoyl-sn-glycerol 3-phosphate + H2O = 1-acyl-2-arachidonoyl-sn-glycerol + phosphate
   note: natural substrates, generic
   ids: MetaCyc RXN-20535
- phosphoinositide phospholipase C (EC 3.1.4.11) [Homo sapiens PLCB1, PLCB2, PLCB3, PLCB4, PLCD1, PLCD3, PLCD4, PLCE1, PLCG1, PLCG2, PLCH1, PLCH2; Mus musculus Plcb1, Plcb2, Plcb3, Plcd1, Plcd3, Plcd4, Plce1, Plcg1, Plcg2, Plch1, Plch2, Plcz1; Saccharomyces cerevisiae S288C PLC1; Arabidopsis thaliana PLC1, PLC2, PLC3, PLC4, PLC5, PLC6, PLC7, PLC8, PLC9]: 2-arachidonoyl-sn-glycero-3-phospho-D-myo-inositol 4,5-bisphosphate + H2O = 2-arachidonoylglycerol + D-myo-inositol (1,4,5)-trisphosphate + H+
   note: natural substrates
   ids: MetaCyc RXN-20519
- sn-1-specific diacylglycerol lipase (EC 3.1.1.116) [Homo sapiens ABHD11, DAGLA, DAGLB; Mus musculus Abhd11, Dagla, Daglb]: 1-acyl-2-arachidonoyl-sn-glycerol + H2O = 2-arachidonoylglycerol + fatty acid
   note: natural substrates, generic
   ids: MetaCyc RXN-20522; BRENDA BS458408
Gene names in square brackets are Swiss-Prot proteins with that EC number.